Source: MetaCyc pathway diagram

Processes:
1. glu + (indol-3-yl)pyruvate <=> trp + 2-oxoglutarate
   catalysed by: aromatic amino acid aminotransferase I; tryptophan aminotransferase [cytoplasm]; L-tryptophan transaminase; L-tryptophan aminotransferase; AAT1 (inhibited by (indol-3-yl)pyruvate)
2. ala + (indol-3-yl)pyruvate => trp + pyruvate
   catalysed by: tryptophan—pyruvate aminotransferase; GRMZM2G127160_P01; tryptophan aminotransferase [cytoplasm]; GRMZM2G127308_P01
3. trp + H+ => tryptamine + CO2
   catalysed by: tryptophan decarboxylase; PsiD; DDC (needs or is activated by PLP) (inhibited by carbidopa); L-tryptophan decarboxylase (needs or is activated by PLP) (inhibited by tryptamine); tryptophan decarboxylase (needs or is activated by PLP) (inhibited by D-tryptophan, p-chloromercuribenzoate, tryptamine); Tdc; AADC; tryptophan decarboxylase (needs or is activated by PLP) (inhibited by hydrogen cyanide, iodoacetate, Hg2+, borohydride, phenylhydrazine)
4. O2 + tryptamine + NADPH => H2O + N-hydroxyl-tryptamine + NADP+
5. A + N-hydroxyl-tryptamine => A(H2) + (E)-(indol-3-yl)acetaldehyde oxime
6. trp + NADPH + O2 => NADP+ + N2-hydroxy-L-tryptophan + H2O
   catalysed by: L-tryptophan N-monooxygenase
7. H+ + O2 + NADPH + N2-hydroxy-L-tryptophan => H2O + NADP+ + N2,N2-dihydroxy-L-tryptophan
8. H+ + N2,N2-dihydroxy-L-tryptophan => CO2 + (E)-(indol-3-yl)acetaldehyde oxime + H2O
9. (E)-(indol-3-yl)acetaldehyde oxime => (indole-3-yl)acetonitrile + H2O
   catalysed by: CYP71A13; indole-3-acetaldoxime dehydratase (needs or is activated by PLP, L-dehydro-ascorbate, L-ascorbate) (inhibited by (Z)-phenylacetaldehyde oxime, 2-mercaptoethanol, N-ethylmaleimide, cys, p-hydroxymercuribenzoate)
10. H2O + (indole-3-yl)acetonitrile => (indol-3-yl)acetamide
   catalysed by: Nit1; nitrile hydratase; Nit3; Nit2
11. H2O + (indol-3-yl)acetamide => (indol-3-yl)acetate + ammonium
   catalysed by: indoleacetamide hydrolase; IaaH; At1g08980 [cytoplasm]; AmiE
12. 2 H2O + (indole-3-yl)acetonitrile => (indol-3-yl)acetate + ammonium
   catalysed by: Nit3; Nit2; Nit1; rylacetonitrilase, (inhibited by Hg2+, Cu2+, p-chloromercuribenzoate, Ag+)
13. H+ + O2 + (indol-3-yl)pyruvate + NADPH => NADP+ + CO2 + (indol-3-yl)acetate + H2O
   catalysed by: indole-3-pyruvate monooxygenase; indole-3-pyruvate monooxygenase YUC2; AT5G25620.2

Pathway name: indole-3-acetate biosynthesis II

Identifier: PWY-581
